Category: XK related family
Organism: Homo sapiens
Source: HGNC, mainclass

Members (9):
XK, XKR3, XKR4, XKR5, XKR6, XKR7, XKR8, XKR9, XKRX